Reaction: 5-Hydroxybenzimidazolylcob(I)amide (MNXM729161) + methanol (MNXM729799) = Co-methyl-5-hydroxybenzimidazolylcobamide (MNXM93261) + H2O (WATER)
Not balanced or not checked.

The same reaction in each source database:
- ModelSEED: 3 H+ + Methanol + 5-Hydroxybenzimidazolylcob(I)amide = H2O + Co-Methyl-Co-5-hydroxybenzimidazolylcobamide

Names: Methanol:5-hydroxybenzimidazolylcobamide Co-methyltransferase; R04384; methanol--corrinoid protein Co-methyltransferase
EC numbers: 2.1.1.90 (methanol--corrinoid protein Co-methyltransferase)
Source identifiers: ModelSEED rxn11601
MetaNetX MNXR136698
